(aminomethyl)phosphonate degradation in Zea mays
Subsystem of Published model iRS1563, a genome-scale metabolic model of Zea mays. It holds 2 reactions and 1 gene.
The model file names no subsystems; reactions are grouped by the subsystem or pathway that their identifiers have in BiGG, VMH, KEGG or MetaCyc, so a group may be only a fragment of its pathway.

1. diphosphate phosphohydrolase; pyrophosphate phosphohydrolase
   H2O + Diphosphate => 2 Orthophosphate  (cytoplasm)

2. diphosphate phosphohydrolase; pyrophosphate phosphohydrolase
   H2O + Diphosphate => 2 Orthophosphate  (plastid)
   Genes: GRMZM2G150736